# ribosome biogenesis protein NSA1
KEGG ortholog K14841
Symbol: NSA1, WDR74

[Functional classification]
* KEGG Orthology (KO) > Brite Hierarchies > Protein families: genetic information processing > Ribosome biogenesis
* Ribosome biogenesis > Eukaryotic type > Pre-60S particles > Other pre-60S particles

[Genes in model organisms]
* Homo sapiens (human): WDR74
* Mus musculus (house mouse): Wdr74
* Drosophila melanogaster (fruit fly): l(2)k09848
* Caenorhabditis elegans (nematode): T06E6.1
* Saccharomyces cerevisiae (budding yeast): NSA1
* Arabidopsis thaliana (thale cress): AT1G29320
* Rattus norvegicus (rat): Wdr74
* Danio rerio (zebrafish): wdr74
* Schizosaccharomyces pombe (fission yeast): wdr74
* Oryza sativa japonica (Japanese rice): 4343330

[References]
* Harnpicharnchai P et al. Composition and functional characterization of yeast 66S ribosome assembly intermediates. Mol Cell 8:505-15 (2001) doi:10.1016/S1097-2765(01)00344-6
* Wade CH et al. The budding yeast rRNA and ribosome biosynthesis (RRB) regulon contains over 200 genes. Yeast 23:293-306 (2006) doi:10.1002/yea.1353
